Organism: Bos taurus
Type: enzyme
EC: 1.4.3.21
General function: Secondary metabolites biosynthesis, transport and catabolism

## Associated metabolites
Calcium; Copper; Quinone; Topaquinone

Protein: Primary amine oxidase, lung isozyme (UniProt O46406, BMDBP00096)